(Gal)1 (GalNAc)1 (GlcNAc)1 (LFuc)1
KEGG glycan G00640

[Properties]
Mass: 732.7
Composition: (Gal)1 (GalNAc)1 (GlcNAc)1 (LFuc)1

[Classification]
Glycan epitopes [br08111.html]

[Cross-references]
CCSD
:
442
443
444
3955
6385
6386
18333
24035
24596
29664
40918
GlyTouCan:
G73991ZU
JCGGDB:
JCGG-STR008200
